Reaction: CO2 + Pyruvate + NADPH <-> NADP+ + L-Malate (SABIO-RK)

Homo sapiens: malate dehydrogenase (oxaloacetate-decarboxylating) (NADP+) (EC 1.1.1.40).
  - CO2 + Pyruvate + NADPH => NADP+ + L-Malate; rate law Michaelis-Menten; pH 7.5, 30 °C; Km(Pyruvate) 0.0086 ± 0.00032 M, concentration(Mn2+) 0.005 M, concentration(CO2) 0.1 M, concentration(NADPH) 0.0002 M, concentration(Pyruvate) 0 to 0.03 M
  - CO2 + Pyruvate + NADPH => NADP+ + L-Malate; rate law Michaelis-Menten; pH 7.5, 30 °C; concentration(CO2) 0.1 M, concentration(Mn2+) 0.005 M, Km(NADPH) 6.1e-06 ± 4.4e-07 M, concentration(Pyruvate) 0.03 M, concentration(NADPH) 0 to 0.0002 M
  - NADPH + Pyruvate + CO2 => L-Malate + NADP+; rate law Michaelis-Menten; pH 7.5, 30 °C; concentration(CO2) 0 to 0.1 M, Km(CO2) 0.0222 ± 0.00053 M, concentration(Mn2+) 0.005 M, concentration(NADPH) 0.0002 M, concentration(Pyruvate) 0.03 M
  - NADPH + CO2 + Pyruvate => L-Malate + NADP+; pH 7.4, 30 °C; Km(CO2) 0.0133 ± 0.0007 M, Km(NADPH) 2e-06 ± 1e-07 M, Km(Pyruvate) 0.0048 ± 0.0014 M